carbidopa, levodopa drug combination
Mus musculus, Comparative Toxicogenomics Database, MeSH C009265

Interactions in context:
- carbidopa, levodopa drug combination inhibits the reaction [Rotenone results in increased expression of ACHE protein] (PMID 31820278)
- carbidopa, levodopa drug combination inhibits the reaction [Rotenone results in increased expression of ADORA2A mRNA] (PMID 31820278)
- carbidopa, levodopa drug combination inhibits the reaction [Rotenone results in increased expression of AGT protein] (PMID 31820278)
- carbidopa, levodopa drug combination inhibits the reaction [Rotenone results in increased activity of CASP3 protein] (PMID 31820278)
- carbidopa, levodopa drug combination inhibits the reaction [Rotenone results in increased expression of CRP protein] (PMID 31820278)
- carbidopa, levodopa drug combination inhibits the reaction [Rotenone results in increased expression of IL6 protein] (PMID 31820278)
- carbidopa, levodopa drug combination inhibits the reaction [Rotenone results in increased expression of SNCA protein] (PMID 31820278)

Effects on cell and tissue processes:
- carbidopa, levodopa drug combination inhibits the reaction [[Rotenone affects ATP metabolic process] which results in decreased abundance of Adenosine Triphosphate], in Brain (PMID 31820278)
- carbidopa, levodopa drug combination inhibits the reaction [Rotenone results in increased cellular response to DNA damage stimulus], in Brain (PMID 31820278)
- carbidopa, levodopa drug combination inhibits the reaction [[Rotenone affects dopamine metabolic process] which results in decreased abundance of Dopamine], in Brain (PMID 31820278)
- carbidopa, levodopa drug combination inhibits the reaction [[Rotenone affects glutathione metabolic process] which results in decreased abundance of Glutathione], in Brain (PMID 31820278)
- carbidopa, levodopa drug combination inhibits the reaction [[Rotenone affects lipid catabolic process] which results in increased abundance of Malondialdehyde], in Brain (PMID 31820278)
- carbidopa, levodopa drug combination inhibits the reaction [Rotenone affects motor behavior] (PMID 31820278)
- carbidopa, levodopa drug combination inhibits the reaction [[Rotenone affects norepinephrine metabolic process] which results in decreased abundance of Norepinephrine], in Brain (PMID 31820278)
- carbidopa, levodopa drug combination inhibits the reaction [[Rotenone affects serotonin metabolic process] which results in decreased abundance of Serotonin], in Brain (PMID 31820278)
- carbidopa, levodopa drug combination inhibits the reaction [Rotenone results in decreased succinate dehydrogenase activity], in Brain (PMID 31820278)
- carbidopa, levodopa drug combination inhibits the reaction [Rotenone results in decreased superoxide dismutase activity], in Brain (PMID 31820278)
